Data on one enzyme class from the literature (BRENDA) (part 8 of 9)
Reaction: (S)-dihydroorotate + a quinone = Orotate + a quinol

Post-translational modification:
- lipoprotein (contains solvent-extractable fatty acids and phospholipids); Neurospora crassa [Miller 1978]

Variants:
- N-terminally truncated protein lacking 168 amino acids; Plasmodium falciparum [Baldwin 2002]
- N-terminally truncated protein lacking first 29 amino acids; Homo sapiens [Baldwin 2002]
- deletion of a surface loop in PfDHODH containing amino acid residues 384-413, which facilitates crystallization of the enzyme with the triazolopyrimidine class of inhibitors. An N-terminal deletion that removes the mitochondrial membrane-spanning domain as well as residues that are N-terminal to this region does not lead to better crystal yields. Replacement of the thrombin site and T7 tag sequence in the vector with the TEV protease site; Plasmodium falciparum [Booker 2010]
- expression of N-terminally truncated versions lacking the transmembrane anchor; Phytophthora infestans, Solanum tuberosum [Garavito 2019]
- substitution of all histidine residues by alanine; Homo sapiens [Davis 1997]
- C130A (loss of activity); Lactococcus lactis [Bjoernberg 1999]
- C130S (loss of activity); Lactococcus lactis [Bjoernberg 1999]
- DELTA1-29 (deletion of N-terminal 29 amino acids); Rattus norvegicus [Hansen 2004]
- DELTA1-75 (N-terminally truncated enzyme, drastic increase in kcat- and KM-value); Arabidopsis thaliana [Ullrich 2002]
- DELTA2-21 (instable in vivo); Drosophila melanogaster [Loffler 2002]
- DELTA2-37 (instable in vivo); Drosophila melanogaster [Loffler 2002]
- DELTA22-37 (instable in vivo); Drosophila melanogaster [Loffler 2002]
- F115A (mutation slows the rate of flavin reduction by 3 orders of magnitude); Escherichia coli [Kow 2009]
- F188A (considerable changes in the binding affinities of the inhibitors without dramatically affecting the substrate binding affinities); Plasmodium falciparum [Heikkilä 2007]
- F188A (kcat for reaction of L-dihydroorotate + decylubiquinone is 78% of the wild-type value. IC50-value for 2-cyano-3-(9-ethyl-9H-carbazol-3-ylamino)acrylic acid ethyl ester 513fold higher than wild-type value); Plasmodium falciparum [Heikkilä 2007]
- F188A (mutation decreases the affinity for Plasmodium falciparum-specific inhibitors. Pre-steady state kinetic analysis); Plasmodium falciparum [Malmquist 2008]
- F188A (mutation has minimal effect on catalytic efficiency. IC50 value for inhibitor 5-methyl-N-(naphthalen-2-yl)[1,2,4]triazolo[1,5-a]pyrimidin-7-amine increases 30-50fold); Plasmodium falciparum [Deng 2009]
- F21C/R1C (mutant incorporates into 1-dipalmitoyl-2-oleoyl-sn-glycero-3-phosphocholine/Triton X-100 mixed vesicles and expected to be located right in the core of the more hydrophobic region of the model membrane. Mutated amino acids are either in a strongly immobilized regime or subjected to a fast motion); Escherichia coli [Couto 2011]
- F227A (mutation decreases the affinity for Plasmodium falciparum-specific inhibitors. Decrease in FMN content. Pre-steady state kinetic analysis); Plasmodium falciparum [Malmquist 2008]
- F227A (mutation has minimal effect on catalytic efficiency. IC50 value for inhibitor 5-methyl-N-(naphthalen-2-yl)[1,2,4]triazolo[1,5-a]pyrimidin-7-amine increases 30-50fold); Plasmodium falciparum [Deng 2009]
- F5C/R1C (mutant incorporates into 1-dipalmitoyl-2-oleoyl-sn-glycero-3-phosphocholine/Triton X-100 mixed vesicles. Mutated residues experience a high degree of freedom that is compatible with their location in the beginning of the protein chain. Mutated amino acids are either in a strongly immobilized regime or subjected to a fast motion); Escherichia coli [Couto 2011]
- H11A (minimal effect on the relative enzyme activity); Homo sapiens [Davis 1997]
- H122A (minimal effect on the relative enzyme activity); Homo sapiens [Davis 1997]
- H129A (complete loss of enzymatic activity, conserved between the human and rat enzyme, required for enzymatic activity); Homo sapiens [Davis 1997]
- H185A (4fold increase in KM-value of CoQD, 50% increase in KM-value of L-dihydroorotate); Plasmodium falciparum [Baldwin 2005]
- H185A (considerable changes in the binding affinities of the inhibitors without dramatically affecting the substrate binding affinities); Plasmodium falciparum [Heikkilä 2007]
- H185A (kcat for reaction of L-dihydroorotate + decylubiquinone is 8.9% of the wild-type value. IC50-value for 2-cyano-3-(9-ethyl-9H-carbazol-3-ylamino)acrylic acid ethyl ester 775fold higher than wild-type value); Plasmodium falciparum [Heikkilä 2007]
- H185A (mutation decreases the affinity for Plasmodium falciparum-specific inhibitors. Pre-steady state kinetic analysis); Plasmodium falciparum [Malmquist 2008]
- H185A (mutation has minimal effect on catalytic efficiency. IC50 value for inhibitor 5-methyl-N-(naphthalen-2-yl)[1,2,4]triazolo[1,5-a]pyrimidin-7-amine increases 30-50fold); Plasmodium falciparum [Deng 2009]
- H19C/R1C (mutant incorporates into 1-dipalmitoyl-2-oleoyl-sn-glycero-3-phosphocholine/Triton X-100 mixed vesicles and expected to be located right in the core of the more hydrophobic region of the model membrane. Mutated amino acids are either in a strongly immobilized regime or subjected to a fast motion); Escherichia coli [Couto 2011]
- H218A (minimal effect on the relative enzyme activity); Homo sapiens [Davis 1997]
- H26A (minimal effect on the relative enzyme activity, insensitive against brequinar sodium inhibition, suggested location within the brequinar sodium binding pocket, important role in brequinar sodium binding to enzyme); Homo sapiens [Davis 1997]
- H364A (complete loss of enzymatic activity, conserved between the human and rat enzyme, required for enzymatic activity); Homo sapiens [Davis 1997]
- H56A (minimal effect on the relative enzyme activity); Homo sapiens [Davis 1997]
- H71A (complete loss of enzymatic activity, surprising because no conserved residue in the closely related rat enzyme); Homo sapiens [Davis 1997]
- H71N (comparable activity to wild-type, taken together with the results for H71A mutant, the histidine residue is not required at this position, but this site is less permissive than most of the other histidine locations within the enzyme); Homo sapiens [Davis 1997]
- I272A (decrease in FMN content. Pre-steady state kinetic analysis); Plasmodium falciparum [Malmquist 2008]
- L11S (two CUG codons in the DHODH ORF changed to UCG by site-directed PCR mutagenesis for gene expression in the bacterial system); Candida albicans [Zameitat 2006]
- L531A (decrease in FMN content. Pre-steady state kinetic analysis); Plasmodium falciparum [Malmquist 2008]
- L78S (two CUG codons in the DHODH ORF changed to UCG by site-directed PCR mutagenesis for gene expression in the bacterial system); Candida albicans [Zameitat 2006]
- N111A large decrease in reduction rate constant; Escherichia coli [Fagan 2009]
- N111D large decrease in reduction rate constant. Reduction potential is about 100 mV lower than in wild-type; Escherichia coli [Fagan 2009]
- N172A large decrease in reduction rate constant. Reduction potential is about 25 mV lower than in wild-type; Escherichia coli [Fagan 2009]
- N172A/N246A large decrease in reduction rate constant. The maximum flavin absorbance is at 453 nm, blue-shifted 3 nm compared to wild type; Escherichia coli [Fagan 2009]
- N177A large decrease in reduction rate constant. Reduction potential is about 25 mV lower than in wild-type; Escherichia coli [Fagan 2009]
- N246A large decrease in reduction rate constant; Escherichia coli [Fagan 2009]
- N302S (mutation in the vicinity of the dihydroorotate binding site, sufficient to confer a partial drug resistance phenotype. 1-Hydroxyquinolones inhibit wild-type with IC50s in the nanomolar range, while theIC50s for the N302S mutant are significantly increased); Toxoplasma gondii [Hegewald 2013]
- N302S (the mutant exhibits insensitivity against 1-hydroxyquinolones); Toxoplasma gondii [Hegewald 2013]
- R265A (2fold increase in KM-value of CoQD, 15% increase in KM-value of L-dihydroorotate); Plasmodium falciparum [Baldwin 2005]
- R265A (largest effect on Km for CoQ substrate among the mutants tested. Pre-steady state kinetic analysis); Plasmodium falciparum [Malmquist 2008]
- R265A (mutation has minimal effect on catalytic efficiency. IC50 value for inhibitor 5-methyl-N-(naphthalen-2-yl)[1,2,4]triazolo[1,5-a]pyrimidin-7-amine increases 30-50fold); Plasmodium falciparum [Deng 2009]
- R265K (considerable changes in the binding affinities of the inhibitors without dramatically affecting the substrate binding affinities); Plasmodium falciparum [Heikkilä 2007]
- R265K (kcat for reaction of L-dihydroorotate + decylubiquinone is 102% of the wild-type value. IC50-value for 2-cyano-3-(9-ethyl-9H-carbazol-3-ylamino)acrylic acid ethyl ester 33.8fold higher than wild-type value); Plasmodium falciparum [Heikkilä 2007]
- S175A; Lactococcus lactis [Bjoernberg 1999]
- S175A (less than 0.01% of activity of the wild-type enzyme); Escherichia coli [Palfey 2001]
- S175A (mutation slows the rate of flavin reduction by 3 orders of magnitude. Reduction potential is about 40 mV lower than in wild-type); Escherichia coli [Kow 2009]
- S175A (very little activity); Escherichia coli [Bjoernberg 1999]
- S175C; Lactococcus lactis [Bjoernberg 1999]
- S175C (sufficient activity, catalysis and binding of dihydrooratate are affected); Escherichia coli [Bjoernberg 1999]
- S215C (increase of the average donor-acceptor distances for proton and hydride transfer and disruption of the hydrogen bonding pathways observed for the wild-type enzyme, significant decrease in enzyme activity); Homo sapiens [Small 2006]
- T178A (mutation slows the rate of flavin reduction by 3 orders of magnitude. Reduction potential is about 40 mV lower than in wild-type); Escherichia coli [Kow 2009]
- T178S (reduction potential is about 25 mV lower than in wild-type); Escherichia coli [Kow 2009]
- T178V (reduction potential is about 35 mV lower than in wild-type); Escherichia coli [Kow 2009]
- Y2C/R1C (mutant incorporates into 1-dipalmitoyl-2-oleoyl-sn-glycero-3-phosphocholine/Triton X-100 mixed vesicles. Mutated residues experience a high degree of freedom that is compatible with their location in the beginning of the protein chain); Escherichia coli [Couto 2011]
- Y318L (confocal fluorescence spectroscopy study); Escherichia coli [Shi 2004]
- Y528A (substantial decrease in kcat value, decrease in FMN content. Pre-steady state kinetic analysis); Plasmodium falciparum [Malmquist 2008]
- Y528F (substantial decrease in kcat value, decrease in FMN content. Pre-steady state kinetic analysis); Plasmodium falciparum [Malmquist 2008]
- Y528W (substantial decrease in kcat value, decrease in FMN content. Pre-steady state kinetic analysis); Plasmodium falciparum [Malmquist 2008]

Subunits:
- 48000 for the full-length enzyme and 42000 for the truncated enzyme, SDS-PAGE; Candida albicans [Zameitat 2006]
- ? * 40000; Homo sapiens [Copeland 1995]
- ? * 43000; Homo sapiens [Bruneau 1998]
- Plasmodium enzyme structure comparisons, molecular modeling, overview; Plasmodium berghei, Plasmodium vivax, Plasmodium falciparum [Booker 2010]
- x * 40000, recombinant enzyme, SDS-PAGE, x * 50000, native full-length enzyme, SDS-PAGE; Homo sapiens [Copeland 1995]
- x * 43000, SDS-PAGE; Homo sapiens [Bruneau 1998, Ullrich 2001]
- x * 45100, SDS-PAGE, recombinant from SF21 insect cells, x * 45000, SDS-PAGE, recombinant from Escherichia coli; Rattus norvegicus [Bader 1998]
- x * 47000, SDS-PAGE; Toxoplasma gondii [Hegewald 2013]
- x * 48500, deduced from gene sequendce; Arabidopsis thaliana [Ullrich 2002]
- dimer; Lactococcus lactis [Bjoernberg 1999]
- dimer (2 * 36000, SDS-PAGE); Enterococcus faecalis [Marcinkeviciene 2000]
- dimer (2 * 37000, SDS-PAGE, DNA-sequence, 2 * 36800, MALDI MS); Escherichia coli [Bjoernberg 1999]
- dimer (2 * 37000, residue S175 is critical for activity); Escherichia coli [Bjoernberg 1999]
- homodimer (2 * 34000, SDS-PAGE, dynamic light scattering analysis); Trypanosoma cruzi [Takashima 2002]
- monomer; Escherichia coli [Palfey 2001]
- monomer (1 * 42000, SDS-PAGE, glycerol gradient centrifugation); Bos taurus [Hines 1986]
- monomer (1 * 56000, SDS-PAGE); Plasmodium falciparum [Krungkrai 1995]
- monomer (SDS-PAGE); Plasmodium falciparum [Krungkrai 1995]
- monomer (SDS-PAGE, truncated recombinant protein); Homo sapiens [Knecht 1996]
- monomer (folds into small N-terminal domain and an (alphabeta)8 barrel comprising the C-terminal domain, crystallization data); Rattus norvegicus [Hansen 2004]

Molecular weight:
- 120000 Da (gel filtration); Homo sapiens [Copeland 1995]
- 130000 Da (gel filtration); Homo sapiens [Bruneau 1998]
- 210000 Da (gel filtration after phospholipase treatment); Neurospora crassa [Miller 1978]
- 34000 Da (2 * 34000, SDS-PAGE, dynamic light scattering analysis); Trypanosoma cruzi [Takashima 2002]
- 35000 Da (gel filtration); Trypanosoma cruzi [Takashima 2002]
- 36000 Da (2 * 36000, SDS-PAGE); Enterococcus faecalis [Marcinkeviciene 2000]
- 36800 Da (2 * 37000, SDS-PAGE, DNA-sequence, 2 * 36800, MALDI MS); Escherichia coli [Bjoernberg 1999]
- 37000 Da (2 * 37000, SDS-PAGE, DNA-sequence, 2 * 36800, MALDI MS); Escherichia coli [Bjoernberg 1999]
- 37000 Da (2 * 37000, residue S175 is critical for activity); Escherichia coli [Bjoernberg 1999]
- 39000 Da; Homo sapiens [Davis 1997]
- 40000 Da (? * 40000); Homo sapiens [Copeland 1995]
- 40000 Da (x * 40000, recombinant enzyme, SDS-PAGE, x * 50000, native full-length enzyme, SDS-PAGE); Homo sapiens [Copeland 1995]
- 42000 Da (SDS-PAGE, glycerol gradient ultracentrifugation); Bos taurus [Hines 1986]
- 42000 Da (gel filtration, truncated recombinant protein); Homo sapiens [Knecht 1996]
- 43000 Da (? * 43000); Homo sapiens [Bruneau 1998]
- 43000 Da (x * 43000, SDS-PAGE); Homo sapiens [Bruneau 1998, Ullrich 2001]
- 45000 Da (x * 45100, SDS-PAGE, recombinant from SF21 insect cells, x * 45000, SDS-PAGE, recombinant from Escherichia coli); Rattus norvegicus [Bader 1998]
- 45100 Da (x * 45100, SDS-PAGE, recombinant from SF21 insect cells, x * 45000, SDS-PAGE, recombinant from Escherichia coli); Rattus norvegicus [Bader 1998]
- 47000 Da (x * 47000, SDS-PAGE); Toxoplasma gondii [Hegewald 2013]
- 48000 Da (48000 for the full-length enzyme and 42000 for the truncated enzyme, SDS-PAGE); Candida albicans [Zameitat 2006]
- 48500 Da (x * 48500, deduced from gene sequendce); Arabidopsis thaliana [Ullrich 2002]
- 50000 Da (x * 40000, recombinant enzyme, SDS-PAGE, x * 50000, native full-length enzyme, SDS-PAGE); Homo sapiens [Copeland 1995]
- 56000 Da (gel filtration); Plasmodium falciparum [Krungkrai 1995]
- 56000 Da (gel filtration, SDS-PAGE); Plasmodium falciparum [Krungkrai 1995]
- 67000 Da (gel filtration); Escherichia coli [Bjoernberg 1999, Karibian 1978]
- 72000 Da (sedimentation analysis in sucrose density gradient in presence of detergent); Escherichia coli [Bjoernberg 1999]
- 75000 Da (sedimentation in sucrose density gradients); Escherichia coli [Bjoernberg 1999]
- 80000 Da (gel filtration); Enterococcus faecalis [Marcinkeviciene 2000]

pH optimum:
- 8.0-8.5; Candida albicans [Zameitat 2006]
- 6.8 (particulate enzyme); Solanum lycopersicum [Miersch 1986]
- 7.1 (dihydroorotate + 2,6-dichlorophenolindophenol); Rattus norvegicus [Forman 1978]
- 7.5; Arabidopsis thaliana [Ullrich 2002]
- 7.5 (assay at); Enterococcus faecalis [Marcinkeviciene 2000]
- 8; Homo sapiens, Rattus norvegicus, Plasmodium falciparum, Bos taurus, Drosophila melanogaster [Ullrich 2001, Bader 1998, Krungkrai 1995, Hines 1986, Loffler 2002]
- 8 (N-terminally truncated protein); Plasmodium falciparum [Baldwin 2002]
- 8 (assay at); Escherichia coli, Plasmodium berghei, Plasmodium vivax, Plasmodium falciparum, Homo sapiens [Bjoernberg 1999, Booker 2010, Gujjar 2009, Petrovic 2020, Madak 2018]
- 8 (full-length native enzyme); Homo sapiens [Copeland 1995]
- 8 (solubilized enzyme); Solanum lycopersicum [Miersch 1986]
- 8-8.1; Mus musculus, Homo sapiens, Rattus norvegicus [Ullrich 2001, Bader 1998]
- 8-8.1 (recombinant enzymes with His-tags); Homo sapiens, Rattus norvegicus [Bader 1998]
- 8.5 (recombinant enzyme); Homo sapiens [Copeland 1995]

pH range:
- 6-10 (no activity below pH 6.0 and above pH 10.0); Bos taurus [Hines 1986]
- 6-11.3 (the rate constant for flavin reduction increases with pH); Homo sapiens [Fagan 2006]
- 6.5-8.5; Escherichia coli [Fagan 2006]

Temperature optimum:
- 22 °C (assay at room temperature); Homo sapiens [Petrovic 2020, Madak 2018]
- 23 °C (assay at); Homo sapiens [Davis 1997]
- 25 °C; Enterococcus faecalis [Marcinkeviciene 2000]
- 25 °C (comparison assay); Escherichia coli, Lactococcus lactis [Bjoernberg 1999]
- 37 °C (assay at); Escherichia coli, Lactococcus lactis, Neurospora crassa [Bjoernberg 1999, Miller 1978]
- 60 °C (no optimum found in the range 20°C to 60°C, activity increases up to 60°C); Solanum lycopersicum [Miersch 1986]

pH stability:
- 6 (unstable below); Bos taurus [Hines 1986]
- 6-12.7; Escherichia coli [Palfey 2001]
- 6.5-10.5 (stable); Bos taurus [Hines 1986]

Thermal stability:
- 37 °C (3 h); Bos taurus [Hines 1986]
- 37 °C (unstable with O2); Lactococcus lactis [Bjoernberg 1999]
- 4 °C (t1/2: 2.5 months); Bos taurus [Hines 1986]
- 50 °C (Tm-value); Lactococcus lactis [Bjoernberg 1999]
- 70 °C (Tm-value); Escherichia coli [Bjoernberg 1999]

Stability:
- dihydroorotate stabilizes; Solanum lycopersicum [Miersch 1986]
- dihydroorotate stabilizes during purification and dialysis and heat inactivation; Neurospora crassa [Miller 1978]

Storage:
- -18°C, stable; Escherichia coli [Karibian 1978]
- -20°C, 10 mg/ml, 50 mM sodium phosphate, pH 7.0, 0.1 mM EDTA, 50% glycerol; Escherichia coli [Bjoernberg 1999]
- -20°C, 50% glycerol, 1 mM DTT, 0.01 mM FMN, no loss of activity during time of studies; Enterococcus faecalis [Marcinkeviciene 2000]
- -20°C, several days; Neurospora crassa [Miller 1978]
- -70°C, flash frozen; Homo sapiens [Copeland 1995]
- -80°C; Homo sapiens [Bruneau 1998]
- -80°C, addition of S-dihydroorotate to stabilize the enzyme activity; Plasmodium falciparum [Krungkrai 1995]
- -80°C, slight activity loss after freezing and storage; Cavia porcellus, Mus musculus, Homo sapiens, Sus scrofa, Bos taurus, Rattus norvegicus [Loeffler 1996]
- 4°C, 12 days, 10 mM dihydroorotate; Solanum lycopersicum [Miersch 1986]
- 4°C, extremely labile, 90% decrease of activity over night; Plasmodium falciparum [Krungkrai 1995]
- 4°C, pH 9.0, 50 mM Tris/HCl buffer, 0.1% Triton X-100, 3-4 weeks, t1/2: 2.5 months; Bos taurus [Hines 1986]
- great inactivation by repeated thawing and freezing; Mus musculus, Homo sapiens, Rattus norvegicus [Ullrich 2001]

Oxidation stability:
- reoxidation by O2 results in H2O2 which appears in the active site and is very harmful to a cysteine residue, H2O2 inactivates the enzyme; Lactococcus lactis [Bjoernberg 1999]

Crystal structure:
- all compounds that were found to be inhibitors are predicted, using SPROUT, a software package for structure-based drug discovery and lead optimization, to bind in a manner similar to that observed for compound (2Z)-N-(biphenyl-4-yl)-2-cyano-3-hydroxybut-2-enamide, with the planar headgroup making direct hydrogen bonds to residues Arg265, His185, and Tyr528. The biphenyl tail of each inhibitor is predicted to bind in the large hydrophobic region of the binding cavity, in a fashion analogous to that found for these inhibitors in human DHODH. The substituted biaryl moiety present in these inhibitors is predicted to occupy the binding cavity more extensively compared to that of compound (2Z)-N-(biphenyl-4-yl)-2-cyano-3-hydroxybut-2-enamide; Plasmodium falciparum [Davies 2009]
- comparison of ligand-free forms of Schistosoma mansoni DHODH and human DHODH, which undergo different rearrangements in solution; Homo sapiens [Nonato 2019]
- homology modeling, presence of an additional protuberant domain predicted to fold as a flexible loop and absent in the other known class 2 DHODHs. The ligand-free forms of Schistosoma mansoni DHODH and human DHODH undergo different rearrangements in solution; Schistosoma mansoni [Nonato 2019]
- in complex with inhibitors (2Z)-N-(biphenyl-4-yl)-2-cyano-3-hydroxybut-2-enamide, (2Z)-N-(3-chloro-2'-methoxybiphenyl-4-yl)-2-cyano-3-hydroxybut-2-enamide, (2Z)-2-cyano-N-(2,2'-dichlorobiphenyl-4-yl)-3-hydroxybut-2-enamide, and (2Z)-2-cyano-N-(3'-ethoxybiphenyl-4-yl)-3-hydroxybut-2-enamide; Homo sapiens [Davies 2009]
- in complex with inhibitors 2-[(2,5-dichlorophenyl)sulfanyl]-5-methyl[1,2,4]triazolo[1,5-a]pyrimidin-7-ol and 2-[(2,5-dichlorophenyl)sulfanyl]-5-ethyl[1,2,4]triazolo[1,5-a]pyrimidin-7-ol. bindung induces a structural change in the N-terminal helix. Comparison with binding to Plasmodium falciparum enzyme; Homo sapiens [Bedingfield 2012]
- in complex with inhibitors 5-methyl-N-(naphthalen-2-yl)[1,2,4]triazolo[1,5-a]pyrimidin-7-amine, N-anthracen-2-yl-5-methyl[1,2,4]triazolo[1,5-a]pyrimidin-7-amine, and 5-methyl-N-[4-(trifluoromethyl)phenyl][1,2,4]triazolo[1,5-a]pyrimidin-7-amine to 2.0 A, 2.4 A, and 2.5 A resolution, respectively; Plasmodium falciparum [Deng 2009]
- in complex with inhibitors 6-chloro-2-(2'-fluorobiphenyl-4-yl)quinoline-4-carboxylic acid and and without any bound inhibitor, to 2.3 A, 2.1 A, and 3.0 A resolution, respectively. Inhibitor 5-methoxy-2-[(4-phenoxyphenyl)amino]benzoic acid 5-methoxy-2-[(4-phenoxyphenyl)amino]benzoic acid interacts with residue Y356. Loop region of residues L68-R72 may interfere with inhibitor/cofactor binding. Loop region N212-L224 may be important for the enzymatic reaction; Homo sapiens [Walse 2008]
- in complex with low molecular weight compounds that inhibit the enzyme in the nanomolar range, by hanging-drop vapor diffusion method, to 2.15 A resolution; Homo sapiens [Baumgartner 2006]
- mutant DELTA1-29 in complex with brequinar and with atovaquone; Rattus norvegicus [Hansen 2004]
- purified recombinant enzyme in complex with inhibitors 41 and 43, X-ray diffraction structure determination and analysis; Homo sapiens [Madak 2018]
- purified recombinant His-tagged mutant DHODDELTA384-413 free or in complex with Genz-667348, hanging drop vapour diffusion method, 20°C, mixing reservoir solution A containing 0.16 M ammonium sulfate, 0.1 M sodium acetate, pH 4.4, 14-15% PEG 4000, 25% glycerol, and 10 mM DTT, with an equal volume of 20 mg/ml protein pre-equilibrated with 0.6 mM Genz-667348, and 2 mM dihydroorotate, X-ray diffraction structure determination and analysis at 2.4 A resolution, molecular replacement; Plasmodium falciparum [Booker 2010]
- yellow crystals, space group P4(1)2(1)2 or P4(3)2(1)2; Escherichia coli [Rowland 2000]

Enzyme: EC 1.3.5.2: dihydroorotate dehydrogenase (quinone).

References:
[Rowland 2000] Rowland, P.; Norager, S.; Jensen, K.F.; Larsen, S. Crystallization and preliminary x-ray studies of membrane-associated Escherichia coli dihydroorotate dehydrogenase (2000), Acta Crystallogr. Sect. D, 56, 659-661.
[Bjoernberg 1999] Bjoernberg, O.; Gruener, A.C.; Roepstorff, P.; Jensen, K.F. The activity of Escherichia coli dihydroorotate dehydrogenase is dependent on a conserved loop identified by sequence homology, mutagenesis, and limited proteolysis (1999), Biochemistry, 38, 2899-2908.
[Palfey 2001] Palfey, B.A.; Bjoernberg, O.; Jensen, K.F. Insight into the chemistry of flavin reduction and oxidation in Escherichia coli dihydroorotate dehydrogenase obtained by rapid reaction studies (2001), Biochemistry, 40, 4381-4390.
[Davis 1997] Davis, J.P.; Copeland, R.A. Histidine to alanine mutants of human dihydroorotate dehydrogenase. Identification of a brequinar-resistant mutant enzyme (1997), Biochem. Pharmacol., 54, 459-465.
[Copeland 1995] Copeland, R.A.; Davis, J.P.; Dowling, R.L.; Lombardo, D.; Murphy, K.B.; Patterson, T.A. Recombinant human dihydroorotate dehydrogenase: expression, purification, and characterization of a catalytically functional truncated enzyme (1995), Arch. Biochem. Biophys., 323, 79-86.
[Bruneau 1998] Bruneau, J.M.; Yea, C.M.; Spinella-Jaegle, S.; Fudali, C.; Woodward, K.; Robson, P.A.; Sautes, C.; Westwood, R.; Kuo, E.A.; Williamson, R.A.; Ruuth, E. Purification of human dihydro-orotate dehydrogenase and its inhibition by A77 1726, the active metabolite of leflunomide (1998), Biochem. J., 336, 299-303.
[Ullrich 2001] Ullrich, A.; Knecht, W.; Fries, M.; Loffler, M. Recombinant expression of N-terminal truncated mutants of the membrane bound mouse, rat and human flavoenzyme dihydroorotate dehydrogenase. A versatile tool to rate inhibitor effects? (2001), Eur. J. Biochem., 268, 1861-1868.
[Loeffler 1996] Loeffler, M.; Becker, C.; Wegerle, E.; Schuster, G. Catalytic enzyme histochemistry and biochemical analysis of dihydroorotate dehydrogenase/oxidase and succinate dehydrogenase in mammalian tissues, cells and mitochondria (1996), Histochem. Cell Biol., 105, 119-128.
[Bader 1998] Bader, B.; Knecht, W.; Fries, M.; Loffler, M. Expression, purification, and characterization of histidine-tagged rat and human flavoenzyme dihydroorotate dehydrogenase (1998), Protein Expr. Purif., 13, 414-422.
[Krungkrai 1995] Krungkrai, J. Purification, characterization and localization of mitochondrial dihydroorotate dehydrogenase in Plasmodium falciparum, human malaria parasite (1995), Biochim. Biophys. Acta, 1243, 351-360.
[Marcinkeviciene 2000] Marcinkeviciene, J.; Jiang, W.; Locke, G.; Kopcho, L.M.; Rogers, M.J.; Copeland, R.A. A second dihydroorotate dehydrogenase (Type A) of the human pathogen Enterococcus faecalis: expression, purification, and steady-state kinetic mechanism (2000), Arch. Biochem. Biophys., 377, 178-186.
[Forman 1978] Forman, H.J.; Kennedy, J. Mammalian dihydroorotate dehydrogenase: physical and catalytic properties of the primary enzyme (1978), Arch. Biochem. Biophys., 191, 23-31.
[Miller 1978] Miller, R.W. Dihydroorotate dehydrogenase (Neurospora) (1978), Methods Enzymol., 51, 63-69.
[Hines 1986] Hines, V.; Keys, L.D.; Johnston, M. Purification and properties of the bovine liver mitochondrial dihydroorotate dehydrogenase [published erratum appears in J Biol Chem 1987 Nov 5;262(31):15322] (1986), J. Biol. Chem., 261, 11386-11392.
[Karibian 1978] Karibian, D. Dihydroorotate dehydrogenase (Escherichia coli) (1978), Methods Enzymol., 51, 58-63.
[Miersch 1986] Miersch, J.; Krauss, G.J.; Metzger, U. Properties and subcellular localization of dihydroorotate dehydrogenase in cells of tomato suspension culture (1986), J. Plant Physiol., 122, 55-66.
[Knecht 1996] Knecht, W.; Bergjohann, U.; Gonski, S.; Kirschbaum, B.; Loffler, M. Functional expression of a fragment of human dihydroorotate dehydrogenase by means of the baculovirus expression vector system, and kinetic investigation of the purified recombinant enzyme (1996), Eur. J. Biochem., 240, 292-301.
[Ullrich 2002] Ullrich, A.; Knecht, W.; Piskur, J.; Loffler, M. Plant dihydroorotate dehydrogenase differs significantly in substrate specificity and inhibition from the animal enzymes (2002), FEBS Lett., 529, 346-350.
[Loffler 2002] Loffler, M.; Knecht, W.; Rawls, J.; Ullrich, A.; Dietz, C. Drosophila melanogaster dihydroorotate dehydrogenase: the N-terminus is important for biological function in vivo but not for catalytic properties in vitro (2002), Insect Biochem. Mol. Biol., 32, 1159-1169.
[Shi 2004] Shi, J.; Palfey, B.A.; Dertouzos, J.; Jensen, K.F.; Gafni, A.; Steel, D. Multiple states of the Tyr318Leu mutant of dihydroorotate dehydrogenase revealed by single-molecule kinetics (2004), J. Am. Chem. Soc., 126, 6914-6922.
[Baldwin 2002] Baldwin, J.; Farajallah, A.M.; Malmquist, N.A.; Rathod, P.K.; Phillips, M.A. Malarial dihydroorotate dehydrogenase. Substrate and inhibitor specificity (2002), J. Biol. Chem., 277, 41827-41834.
[Baldwin 2005] Baldwin, J.; Michnoff, C.H.; Malmquist, N.A.; White, J.; Roth, M.G.; Rathod, P.K.; Phillips, M.A. High-throughput screening for potent and selective inhibitors of Plasmodium falciparum dihydroorotate dehydrogenase (2005), J. Biol. Chem., 280, 21847-21853.
[Takashima 2002] Takashima, E.; Inaoka, D.K.; Osanai, A.; Nara, T.; Odaka, M.; Aoki, T.; Inaka, K.; Harada, S.; Kita, K. Characterization of the dihydroorotate dehydrogenase as a soluble fumarate reductase in Trypanosoma cruzi (2002), Mol. Biochem. Parasitol., 122, 189-200.
[Hansen 2004] Hansen, M.; Le Nours, J.; Johansson, E.; Antal, T.; Ullrich, A.; Loffler, M.; Larsen, S. Inhibitor binding in a class 2 dihydroorotate dehydrogenase causes variations in the membrane-associated N-terminal domain (2004), Protein Sci., 13, 1031-1042.
[Fagan 2006] Fagan, R.L.; Nelson, M.N.; Pagano, P.M.; Palfey, B.A. Mechanism of flavin reduction in class 2 dihydroorotate dehydrogenases (2006), Biochemistry, 45, 14926-14932.
[Zameitat 2006] Zameitat, E.; Gojkovic, Z.; Knecht, W.; Piskur, J.; Loeffler, M. Biochemical characterization of recombinant dihydroorotate dehydrogenase from the opportunistic pathogenic yeast Candida albicans (2006), FEBS J., 273, 3183-3191.
[Baumgartner 2006] Baumgartner, R.; Walloschek, M.; Kralik, M.; Gotschlich, A.; Tasler, S.; Mies, J.; Leban, J. Dual binding mode of a novel series of DHODH inhibitors (2006), J. Med. Chem., 49, 1239-1247.
[Heikkilä 2007] Heikkilä, T.; Ramsey, C.; Davies, M.; Galtier, C.; Stead, A.M.W.; Johnson, A.P.; Fishwick, C.W.G.; Boa, A.N.; McConkey, G.A. Design and synthesis of potent inhibitors of the malaria parasite dihydroorotate dehydrogenase (2007), J. Med. Chem., 50, 186-191.
[Small 2006] Small, Y.A.; Guallar, V.; Soudackov, A.V.; Hammes-Schiffer, S. Hydrogen bonding pathways in human dihydroorotate dehydrogenase (2006), J. Phys. Chem. B, 110, 19704-19710.
[Malmquist 2008] Malmquist, N.A.; Gujjar, R.; Rathod, P.K.; Phillips, M.A. Analysis of flavin oxidation and electron-transfer inhibition in Plasmodium falciparum dihydroorotate dehydrogenase (2008), Biochemistry, 47, 2466-2475.
[Walse 2008] Walse, B.; Dufe, V.; Svensson, B.; Fritzson, I.; Dahlberg, L.; Khairoullina, A.; Wellmar, U.; Al-Karadaghi, S. The structures of human dihydroorotate dehydrogenase with and without inhibitor reveal conformational flexibility in the inhibitor and substrate binding sites (2008), Biochemistry, 47, 8929-8936.
[Fagan 2009] Fagan, R.L.; Palfey, B.A. Roles in binding and chemistry for conserved active site residues in the class 2 dihydroorotate dehydrogenase from Escherichia coli (2009), Biochemistry, 48, 7169-7178.
[Kow 2009] Kow, R.L.; Whicher, J.R.; McDonald, C.A.; Palfey, B.A.; Fagan, R.L. Disruption of the proton relay network in the class 2 dihydroorotate dehydrogenase from Escherichia coli (2009), Biochemistry, 48, 9801-9809.
[Deng 2009] Deng, X.; Gujjar, R.; El Mazouni, F.; Kaminsky, W.; Malmquist, N.A.; Goldsmith, E.J.; Rathod, P.K.; Phillips, M.A. Structural plasticity of malaria dihydroorotate dehydrogenase allows selective binding of diverse chemical scaffolds (2009), J. Biol. Chem., 284, 26999-27009.
[Davies 2009] Davies, M.; Heikkila, T.; McConkey, G.; Fishwick, C.; Parsons, M.; Johnson, A. Structure-based design, synthesis, and characterization of inhibitors of human and Plasmodium falciparum dihydroorotate dehydrogenases (2009), J. Med. Chem., 52, 2683-2693.
[Booker 2010] Booker, M.L.; Bastos, C.M.; Kramer, M.L.; Barker, R.H.; Skerlj, R.; Sidhu, A.B.; Deng, X.; Celatka, C.; Cortese, J.F.; Guerrero Bravo, J.E.; Crespo Llado, K.N.; Serrano, A.E.; Angulo-Barturen, I.; Jimenez-Diaz, M.B.; Viera, S.; Garuti, H.; Wittlin, S.; Papastogiannidis, P.; Lin, J.W.; Janse, C.J.; Khan, S.M. Novel inhibitors of Plasmodium falciparum dihydroorotate dehydrogenase with anti-malarial activity in the mouse model (2010), J. Biol. Chem., 285, 33054-33064.
[Gujjar 2009] Gujjar, R.; Marwaha, A.; El Mazouni, F.; White, J.; White, K.L.; Creason, S.; Shackleford, D.M.; Baldwin, J.; Charman, W.N.; Buckner, F.S.; Charman, S.; Rathod, P.K.; Phillips, M.A. Identification of a metabolically stable triazolopyrimidine-based dihydroorotate dehydrogenase inhibitor with antimalarial activity in mice (2009), J. Med. Chem., 52, 1864-1872.
[Couto 2011] Couto, S.G.; Cristina Nonato, M.; Costa-Filho, A.J. Site directed spin labeling studies of Escherichia coli dihydroorotate dehydrogenase N-terminal extension (2011), Biochem. Biophys. Res. Commun., 414, 487-492.
[Bedingfield 2012] Bedingfield, P.T.; Cowen, D.; Acklam, P.; Cunningham, F.; Parsons, M.R.; McConkey, G.A.; Fishwick, C.W.; Johnson, A.P. Factors influencing the specificity of inhibitor binding to the human and malaria parasite dihydroorotate dehydrogenases (2012), J. Med. Chem., 55, 5841-5850.
[Hegewald 2013] Hegewald, J.; Gross, U.; Bohne, W. Identification of dihydroorotate dehydrogenase as a relevant drug target for 1-hydroxyquinolones in Toxoplasma gondii (2013), Mol. Biochem. Parasitol., 190, 6-15.
[Nonato 2019] Nonato, M.C.; de Padua, R.A.P.; David, J.S.; Reis, R.A.G.; Tomaleri, G.P.; DMuniz Pereira, H.; Calil, F.A. Structural basis for the design of selective inhibitors for Schistosoma mansoni dihydroorotate dehydrogenase (2019), Biochimie, 158, 180-190 .
[Petrovic 2020] Petrovic, M.; Roschger, C.; Chaudary, S.; Zierer, A.; Mladenovic, M.; Jakovljevic, K.; Markovic, V.; Botta, B.; Joksovic, M. Potent human dihydroorotate dehydrogenase inhibitory activity of new quinoline-4-carboxylic acids derived from phenolic aldehydes synthesis, cytotoxicity, lipophilicity and molecular docking studies (2020), Bioorg. Chem., 105, 104373 .
[Garavito 2019] Garavito, M.F.; Narvaez-Ortiz, H.Y.; Pulido, D.C.; Loeffler, M.; Judelson, H.S.; Restrepo, S.; Zimmermann, B.H. Phytophthora infestans dihydroorotate dehydrogenase is a potential target for chemical control - a comparison with the enzyme from Solanum tuberosum (2019), Front. Microbiol., 10, 1479 .
[Madak 2018] Madak, J.; Cuthbertson, C.; Miyata, Y.; Tamura, S.; Petrunak, E.; Stuckey, J.; Han, Y.; He, M.; Sun, D.; Showalter, H.; Neamati, N. Design, synthesis, and biological evaluation of 4-quinoline carboxylic acids as inhibitors of dihydroorotate dehydrogenase (2018), J. Med. Chem., 61, 5162-5186 .